5-Oxo-1,2-campholide
KEGG compound C02952
Also called: (+)-5-Oxo-1,2-campholide; (1R,5R)-1,8,8-Trimethyl-2-oxabicyclo[3.2.1]octane-3,6-dione

Properties:
* Formula: C10H14O3
* Exact mass: 182.0943
* Mol weight: 182.22

Reactions:
* (+)-Bornane-2,5-dione + Reduced FMN + Oxygen <=> 5-Oxo-1,2-campholide + FMN + H2O (R04102, EC 1.14.14.108)
* 5-Oxo-1,2-campholide <=> [(1R)-2,2,3-Trimethyl-5-oxocyclopent-3-enyl]acetate (R10022)

Pathways:
* Pinene, camphor and geraniol degradation (map00907)
* Microbial metabolism in diverse environments (map01120)

Classification:
* Lipids > PR  Prenol lipids > PR01 Isoprenoids > PR0102 C10 isoprenoids (monoterpenes) > PR010212 Bicyclic monoterpenoids

Cross-references:
* PubChem: 5870
* ChEBI: 18130 66953
* LIPIDMAPS: LMPR0102120042
* NIKKAJI: J2.740.266F
